Organism: Salmonella typhi

Sub-pathway: L-glutamate and succinate from L-arginine
Step 1 of 5: Arginine N-succinyltransferase, gene astA (STY1810), UniProt Q8Z6G0, EC 2.3.1.109
  succinyl-CoA + L-arginine = N(2)-succinyl-L-arginine + CoA + H(+) [RHEA:15185]
  Function: Catalyzes the transfer of succinyl-CoA to arginine to produce N(2)-succinylarginine.
  Evidence for the pathway: by sequence model
Step 2 of 5: N-succinylarginine dihydrolase, gene astB (STY1808), UniProt Q8Z6G2, EC 3.5.3.23
  N(2)-succinyl-L-arginine + 2 H2O + 2 H(+) = N(2)-succinyl-L-ornithine + 2 NH4(+) + CO2 [RHEA:19533]
  Evidence for the pathway: by sequence model
Step 3 of 5: Succinylornithine transaminase, gene astC (STY1811), UniProt Q8Z6F9, EC 2.6.1.81
  N(2)-succinyl-L-ornithine + 2-oxoglutarate = N-succinyl-L-glutamate 5-semialdehyde + L-glutamate [RHEA:16953]
  Cofactors: pyridoxal 5'-phosphate
  Evidence for the pathway: by sequence model
Step 4 of 5: N-succinylglutamate 5-semialdehyde dehydrogenase, gene astD (STY1809), UniProt Q8Z6G1, EC 1.2.1.71
  N-succinyl-L-glutamate 5-semialdehyde + NAD(+) + H2O = N-succinyl-L-glutamate + NADH + 2 H(+) [RHEA:10812]
  Evidence for the pathway: by sequence model
Step 5 of 5: Succinylglutamate desuccinylase, gene astE (STY1807), UniProt Q8Z6G3, EC 3.5.1.96
  N-succinyl-L-glutamate + H2O = L-glutamate + succinate [RHEA:15169]
  Cofactors: Zn(2+)
  Evidence for the pathway: by sequence model

Pathway: L-arginine degradation via AST pathway (amino-acid degradation) in Salmonella typhi.
